Relations of Homo sapiens HOXC4 in Comparative Toxicogenomics Database, through Pathway Commons
This database curates links between chemicals and genes. Its gene-to-gene pairs are inferred by rule, often only because both genes are linked to the same chemical, so the cited papers may not show a direct effect.

HOXC4 controls expression of CD14.
HOXC4 has its expression controlled by PPARA [PMID 19710929].
HOXC4 is affected by 2-methylcholine [PMID 21179406]; BKM120 [PMID 36139627]; FR900359 [PMID 37730182]; Licochalcone B [PMID 33647349]; N(alpha)-methyl-L-tryptophan [PMID 31054353]; aflatoxin B1 [PMID 27153756]; all-trans-retinoic acid [PMID 16019559, 19897914, 21934132]; amiodarone [PMID 19774075]; amosite asbestos [PMID 29626692]; aristolochic acid A [PMID 33212167]; arsenite(3-) [PMID 23974009]; benzo[a]pyrene [PMID 22316170, 27901495, 30157460]; bisphenol A [PMID 28582417]; crocidolite asbestos [PMID 29626692]; hydrogen peroxide [PMID 21179406]; methylparaben [PMID 31745603]; pirinixic acid [PMID 19710929]; sotorasib [PMID 36139627]; sulforaphane [PMID 31838189]; trametinib [PMID 36139627]; triclosan [PMID 30510588]; valproic acid [PMID 29154799].